Regulon: HEC3 regulon
Species: Arabidopsis thaliana
Database: ATRM (Arabidopsis Transcriptional Regulatory Map)
Regulator gene: AT5G09750, basic helix-loop-helix (bHLH) DNA-binding superfamily protein

Activated targets (1):
- ADPG1 (AT3G57510), Pectin lyase-like superfamily protein: PMID 19168715
